# gap junction beta-1 protein
KEGG ortholog K07620
Symbol: GJB1, CX32

Diseases
  Charcot-Marie-Tooth disease (H00264)

Functional classification
  KEGG Orthology (KO) > Brite Hierarchies > Protein families: signaling and cellular processes > Transporters
  Transporters > Other transporters > Pores ion channels

Genes in model organisms
  Homo sapiens (human): GJB1
  Mus musculus (house mouse): Gjb1
  Rattus norvegicus (rat): Gjb1
  Danio rerio (zebrafish): gjb1b, gjb1a

Cross-references
  GO: 0005243
  TC: 1.A.24.1.2 1.A.24.1.3

References
  Kumar NM and Gilula NB. Cloning and characterization of human and rat liver cDNAs coding for a gap junction protein. J Cell Biol 103:767-76 (1986) PMID:2875078
